Organism: Escherichia coli K-12 MG1655
EC: 4.2.1.32
General function: Involved in lyase activity
Specific function: (R,R)-tartrate = oxaloacetate + H(2)O

Pathways
glycolate and glyoxylate degradation II (PW002021); Glyoxylate and dicarboxylate metabolism (ec00630)

Reactions
Tartaric acid => Oxalacetic acid + Water (PMID 22102590)

Metabolites
Oxalacetic acid; Tartaric acid; Water

Gene Ontology
Function: catalytic activity; lyase activity

References
PMID 9278503, PMID 16738553, PMID 3297921, PMID 16804186, PMID 8371115

Protein: L(+)-tartrate dehydratase subunit alpha (ttdA, b3061, UniProt P05847); also called L-TTD alpha